Organism: Pseudomonas aeruginosa PAO1
Source: PAMDB

Proteins:
serine hydroxymethyltransferase (glyA1, PA5415); Serine hydroxymethyltransferase (glyA, PA4602); serine hydroxymethyltransferase (glyA2, PA2444); Bifunctional protein folC (folC, PA3111)

Metabolites:
L-glutamate; L-serine; 5,10-methylenetetrahydrofolate; glycine; H2O; tetrahydrofolate; formate; ATP; ADP; phosphate; 10-formyl-tetrahydrofolate

Pathway: folate polyglutamylation (PWY-2161)